adhesion defective protein 1
KEGG ortholog K21389
Symbol: ADN1

## Genes in model organisms
- Schizosaccharomyces pombe (fission yeast): ldb1
